thiazole component of thiamine diphosphate biosynthesis IV

Organisms with evidence: Saccharomyces cerevisiae, Arabidopsis thaliana
Source: MetaCyc
The source copy stores no step order; order and directions below are inferred from shared metabolites.

Identifier: PWY-8308
Pathway class: Thiazole Biosynthesis
Expected taxonomic range: Bacteria; Archaea

Reactions in order:
1. NAD+ + glycine + hydrogen sulfide => nicotinamide + ADP-5-ethyl-4-methylthiazole-2-carboxylate + 3 H2O + 2 H+ (EC 2.4.2.59; RXN-19351)
   enzyme: sulfide-dependent adenosine diphosphate thiazole synthase, gene not recorded
2. ADP-5-ethyl-4-methylthiazole-2-carboxylate + H2O => AMP + 4-methyl-5-(2-phosphooxyethyl)thiazole + CO2 + H+ (RXNQT-4301)
   enzyme: 4-methyl-5-(2-phosphonooxyethyl)thiazole synthase [Saccharomyces cerevisiae], encoded by THI4 (YGR144W)
   enzyme: 4-methyl-5-(β-hydroxyethyl)thiazole phosphate synthase [Arabidopsis thaliana], encoded by THI1 (At5g54770)

Genes (2): THI4, THI1
